Caption: Autophagic-induced photodamage triggering cytotoxicity/cytoprotection in cancerous cells. In PDT, ROS generated by different PSs localizing in mitochondria, Endoplasmic Reticulum (ER) and lysosomes trigger autophagy as part of a death or survival pathway in relation to neoplastic cells apoptosis deficiency or competence respectively. Probably, photosensitization damages and/or inactivates anti-apoptotic Bcl-2 and Bcl-xL proteins and/or causes their dissociation from pro-autophagic Beclin1 protein, favoring the induction of autophagy. Moreover, PDT photodestroys proteins (Bax oligomers, Bax-associated PTPC (Permeability Transition Pore Complex), Bax monomer and Bax associated tBid, truncated Bid) forming pores on mitochondrial membranes, altering the correct solutes flux between mitochondria and cytoplasm, SERCA pump and IP3Rs in ER, inducing the loss of ER Ca2+ homeostasis. Finally, PSs localizing in lysosomes breakdown their membrane or inactivate the matrix proteases.
Paper: Autophagy Contributes to the Death/Survival Balance in Cancer PhotoDynamic Therapy. Valentina Inguscio, et al. Cells. 2012 Sep;1(3):464-491. PMC3901101, F3
Pathway figure: Autophagic-induced photodamage triggering cytotoxicity/cytoprotection in cancerous cells
